ModelSEED model template for core metabolism, version 6. Each reaction is followed by the functional roles that bring it into a model.

O2 + H2O2 => 2 H+ + 2 O2- (rxn00206; conditional)
  requires: Manganese superoxide dismutase (EC 1.15.1.1) OR Superoxide dismutase [Fe] (EC 1.15.1.1) OR Superoxide dismutase [Cu-Zn] precursor (EC 1.15.1.1) OR Superoxide dismutase [Mn] (EC 1.15.1.1) OR Superoxide dismutase [Cu-Zn] (EC 1.15.1.1) OR superoxide dismutase [Fe-Zn] (EC 1.15.1.1) OR Superoxide dismutase [Mn/Fe] (EC 1.15.1.1)

These steps belong to the pathway Dormancy and Sporulation.